Caption: REACTOME diagrams of the type 1 interferon signaling pathway with highlighted and regulated proteins from the in vivo and in vitro experiments. A, REACTOME diagram of the type 1 interferon signaling pathway highlighted (in purple), with differentially regulated proteins in CD4+ T cells from patients on and off treatment. B, REACTOME diagram of the type 1 interferon signaling pathway with highlighted (in purple) and differentially regulated proteins in CD4+ T cells infected in vitro at the 24-h time point.
Paper: In Vivo and in Vitro Proteome Analysis of Human Immunodeficiency Virus (HIV)-1-infected, Human CD4+ T Cells. Johannes Nemeth, et al. Mol Cell Proteomics. 2017 Apr;16(4 Suppl 1):S108-S123. PMC5393404, Fig. 8
Pathway figure: REACTOME diagrams of the type 1 interferon signaling pathway with highlighted and regulated proteins from the in vivo and in vitro experiments
